Kinase or kinase group: TEC (tec protein tyrosine kinase)
Species: Homo sapiens
Database: Phospho.ELM

Substrates and sites (2):
- BMX (BMX non-receptor tyrosine kinase): Y224
- TEC (tec protein tyrosine kinase): Y206
